IFNAR1 (interferon (alpha, beta and omega) receptor 1)
Signalling relations curated in SPIKE. Organism: Homo sapiens.

- Member of: IFNAR1/2 (family); IFNR - Type I (complex)
- Upstream: CSNK1A1 inhibits (-) IFNAR1 by phosphorylation [Liu 2009, PMID 19805514]
- Interacts with: STAT3 (IP) [PMID 16189514]; PRMT1 (IP) [PMID 16713569]; PTPN6 (IP) [PMID 16189514]; PTPN11 (IP) [PMID 16189514]; RACK1 (IP) [PMID 16189514]; TYK2 (IP) [PMID 10523853, 16189514]